Organism: Cereibacter sphaeroides (strain ATCC 17029 / ATH 2.4.9) (Rhodobacter sphaeroides)

Sub-pathway: CoA from (R)-pantothenate
Step 1 of 5: Type III pantothenate kinase, gene coaX (Rsph17029_1193), UniProt A3PIY7, EC 2.7.1.33
  (R)-pantothenate + ATP = (R)-4'-phosphopantothenate + ADP + H(+) [RHEA:16373]
  Cofactors: NH4(+), K(+)
  Location: Cytoplasm
  Evidence for the pathway: by sequence model
Step 4 of 5: Phosphopantetheine adenylyltransferase, gene coaD (Rsph17029_1606), UniProt A3PK50, EC 2.7.7.3
  (R)-4'-phosphopantetheine + ATP + H(+) = 3'-dephospho-CoA + diphosphate [RHEA:19801]
  Cofactors: Mg(2+)
  Location: Cytoplasm
  Function: Reversibly transfers an adenylyl group from ATP to 4'-phosphopantetheine, yielding dephospho-CoA (dPCoA) and pyrophosphate.
  Evidence for the pathway: by sequence model

Pathway: coenzyme A biosynthesis (cofactor biosynthesis) in Cereibacter sphaeroides (strain ATCC 17029 / ATH 2.4.9) (Rhodobacter sphaeroides).
